MNXR112236: cholest-5-ene-3beta,26-diol,NADPH:oxygen oxidoreductase (26-hydroxylating)

Reaction: 26-hydroxycholesterol (MNXM1363871) + H(+) (MNXM1) + 2 O2 (MNXM735438) + 2 NADPH (MNXM738702) = 2 NADP(+) (MNXM5) + (3beta)-hydroxy-cholest-5-en-26-oate (MNXM725963) + 3 H2O (WATER)
Mass and charge balanced.
EC numbers: 1.14.13.15 (Transferred entry: 1.14.15.15)

The same reaction in each source database:
- KEGG R08726: Cholest-5-ene-3beta,26-diol + 2 Oxygen + 2 NADPH + 2 H+ <=> 3beta-Hydroxy-5-cholestenoate + 2 NADP+ + 3 H2O
- ModelSEED rxn14371 (cholest-5-ene-3beta,26-diol,NADPH:oxygen oxidoreductase (26-hydroxylating); R08726; cholest-5-ene-3beta,26-diol,NADPH:oxygen oxidoreductase(26-hydroxylating)): 2 NADPH + 2 O2 + H+ + 26-Hydroxycholesterol = 3 H2O + 2 NADP + 3beta-Hydroxy-5-cholestenoate
